Type: protein
Organism: Homo sapiens

Curated causal relations that act on it:
- SEMA3A (Semaphorin-3A) up-regulates the activity of [this protein] by binding.
  Evidence (PMID 25335892; Homo sapiens): Further examination of the composition of the functional Sema3B receptor revealed that, unlike Sema3A, which signals exclusively using the NP1 receptor, Sema3B utilizes both NP1 and NP2 for signal transduction.
- SEMA3B (Semaphorin-3B) up-regulates the activity of [this protein] by binding.
  Evidence (PMID 25335892; Homo sapiens): Further examination of the composition of the functional Sema3B receptor revealed that, unlike Sema3A, which signals exclusively using the NP1 receptor, Sema3B utilizes both NP1 and NP2 for signal transduction.
- EMX1 (Homeobox protein EMX1) increases the expression of [this protein] by transcriptional regulation.
  Evidence (PMID 26534986; in vitro): EMX1 activates the transcription of [this protein] in vitro.
- SEMA3A (Semaphorin-3A) down-regulates [this protein] by binding.
  Evidence (PMID 10196546; Homo sapiens): Semaphorins a and e act as antagonists of [this protein] and agonists of neuropilin-2 receptors.
- DLL4 (Delta-like protein 4) represses the expression of [this protein] by transcriptional regulation (indirect).
  Evidence (PMID 18339870; Homo sapiens): Dll4 down-regulates vascular endothelial growth factor (vegf)_ receptor_ 2 and [this protein] expression and inhibits vegf function

Regulated entity: NRP1
Identifier: O14786
Protein name: Neuropilin-1